RND1: innate immunity interactions
Curated in InnateDB. Organism: Homo sapiens.

- RND1 physically interacts with PDE6D (physical interaction). two hybrid, PMID 11980706; two hybrid, PMID 11786539